Pathway figure: Interplay between Oxidative Stress, Inflammation and Angiogenesis in Bladder Cancer Development
Paper: The Interplay between Oxidative Stress, Inflammation and Angiogenesis in Bladder Cancer Development. Paulina Wigner, et al. Int J Mol Sci. 2021 May;22(9):4483. PMC8123426, F3
Automatic matches of the figure's words to Homo sapiens gene names (unchecked): AIMP2

Caption: The VEGF receptor (VEGFR) consists of seven domains. VEGF binds to the VEGFR-2 receptor, and then domains within the receptor and below the endothelial membrane are phosphorylated. Next, the phosphorylated domains activate RAF, which then activates MEK1/2, which, in turn, activates ERK1/2. Activated ERK1 or ERK2 either phosphorylates its target cytoplasmic proteins or translocates to the nucleus, where the main targets are transcription factors that regulate proliferation-, differentiation- or survival-related genes. Moreover, the activated VEGFR-2 can activate p38 MAPK and lead to the induction of endothelial cells’ migration. The last pathway associated with VEGFR-R leads to activation of PI3K and then Akt/PKB. Finally, the activation of this pathway leads to increased survival of ECs and vascular permeability.
